Reaction: H(+) [side 1] + ADP [side 1] + 4-S-Glutathionyl-5,6-Dihydroxyindoline [side 2] + phosphate [side 1] = ATP [side 1] + 4-S-Glutathionyl-5,6-Dihydroxyindoline [side 1] + H2O [side 1]
Mass and charge balanced. Transport between compartments.
Compounds:
- H(+) (MNXM1; mnx:PROTON), H, charge 1, SMILES [H+]
- ADP (MNXM40333; chebi:456216), C10H12N5O10P2, charge -3, SMILES NC1=NC=NC2=C1N=CN2[C@@H]1O[C@H](COP(=O)([O-])OP(=O)([O-])[O-])[C@@H](O)[C@H]1O
- 4-S-Glutathionyl-5,6-Dihydroxyindoline (MNXM744448; biggM:4glu56dihdind), C18H23N4O8S, charge -1, SMILES N[C@@H](CCC(=O)N[C@@H](CSC1=C2CCNC2=CC(O)=C1O)C(=O)NCC(=O)[O-])C(=O)O
- phosphate (MNXM9; chebi:43474), HO4P, charge -2, SMILES [H]OP(=O)([O-])[O-]
- ATP (MNXM3; chebi:30616), C10H12N5O13P3, charge -4, SMILES NC1=NC=NC2=C1N=CN2[C@@H]1O[C@H](COP(=O)([O-])OP(=O)([O-])OP(=O)([O-])[O-])[C@@H](O)[C@H]1O
- H2O (WATER; mnx:WATER), H2O, charge 0, SMILES [H]O[H]

The same reaction in each source database:
- BiGG: ADP C10H12N5O10P2 [cytosol] + H+ [cytosol] + Phosphate [cytosol] + 4-S-Glutathionyl-5,6-Dihydroxyindoline [extracellular] = ATP C10H12N5O13P3 [cytosol] + H2O H2O [cytosol] + 4-S-Glutathionyl-5,6-Dihydroxyindoline [cytosol]
- VMH: Water [cytosol] + ATP [cytosol] + 4-S-Glutathionyl-5,6-Dihydroxyindoline [cytosol] => h [cytosol] + ADP [cytosol] + hydrogenphosphate [cytosol] + 4-S-Glutathionyl-5,6-Dihydroxyindoline [extracellular]

Names: Transport of 4-S-Glutathionyl-5, 6-Dihydroxyindoline

Source identifiers: BiGG 4GLU56DIHDINDt, VMH 4GLU56DIHDINDt
MetaNetX MNXR154004
